Target: AK9
Organism: Homo sapiens
Identifier: Q5TCS8
Protein name: Adenylate kinase 9

Regulation collected from pathway and interaction resources:
- E2F4 (Transcription factor E2F4) regulates transcription of AK9 [HTRIdb; PMID 17531812]
- Binding partners, no direction known: PEA15 [HPRD, SPIKE; PMID 16169070]

Intercellular roles and location: intracellular